Regulon: Fnr regulon
Organism: Shewanella pealeana ATCC 700345
Source: RegPrecise 3
Regulator type: Transcription factor
Size: 90 genes in 34 operons
Method: comparative genomics reconstruction; positions are relative to the first gene's start codon
Biological process: Anaerobic metabolism
Effector: Oxygen
Regulator family: CRP
Regulator locus tag: Spea_2222
Regulog: Fnr - Shewanellaceae

Regulated operons:
Operon ydhD
  Site: GTGAAGTGTATCAT at -150 (score 3.9)
  ydhD (Spea_1964): Glutaredoxin-related protein
Operon Sama_0549
  Sites: ATGATCTACAACAT at -138 (score 4.2); TTGACTGAGATCAA at -78 (score 4.2)
  Sama_0549 (Spea_0593): Conserved hypothetical protein
Operon mtrD-mtrE-mtrF
  Site: TTTACCTAGATCAA at -344 (score 4.2)
  mtrD (Spea_2692): Periplasmic decaheme cytochrome c, MtrD
  mtrE (Spea_2693): Outer membrane protein, MtrE
  mtrF (Spea_2694): Decaheme cytochrome c, MtrF
Operon cyaB
  Site: TTGACTTAGATCAC at -96 (score 4)
  cyaB (Spea_1019): Adenylate cyclase (EC 4.6.1.1)
Operon cydA-cydB-ybgT
  Sites: TTGATTTGAATCAA at -337 (score 4.9); TTGATGGGGATCTA at -51 (score 4.4)
  cydA (Spea_1318): Cytochrome d ubiquinol oxidase, subunit I (EC 1.10.3.-)
  cydB (Spea_1319): Cytochrome d ubiquinol oxidase, subunit II (EC 1.10.3.-)
  ybgT (Spea_1320): Cyd operon protein YbgT
Operon ccoN-ccoO-ccoQ-ccoP-ccoH-ccoI-ccoS-ccoX-fnr
  Sites: TTGATCTAGATCAA at -215 (score 5.6); TTGATATAGCTCAA at -172 (score 4.9)
  ccoN (Spea_2214): Cytochrome c oxidase, cbb3-type, subunit CcoN (EC 1.9.3.1)
  ccoO (Spea_2215): Cytochrome c oxidase, cbb3-type, subunit CcoO (EC 1.9.3.1)
  ccoQ (Spea_2216): Cytochrome c oxidase, cbb3-type, subunit CcoQ (EC 1.9.3.1)
  ccoP (Spea_2217): Cytochrome c oxidase, cbb3-type, subunit CcoP (EC 1.9.3.1)
  ccoH (Spea_2218): Cytochrome c oxidase, cbb3-type, biogenesis protein CcoH
  ccoI (Spea_2219): Cytochrome c oxidase, maturation protein CcoI; Copper-translocating P-type ATPase (EC 3.6.3.4)
  ccoS (Spea_2220): Cytochrome c oxidase, maturation protein CcoS, involved in heme b insertion
  ccoX (Spea_2221): Cytochrome c oxidase, cbb3-type, predicted component
  fnr (Spea_2222): Anaerobic metabolism transcriptional regulator Fnr, Fnr family
Operon SO4504-SO4505-SO4506-SO4507-fdhX-fdhA1-fdhB1-fdhC1
  Site: TTGATCTAGTTCAA at -119 (score 5)
  SO4504 (Spea_4142): Conserved hypothetical protein
  SO4505 (Spea_4141): Predicted formate dehydrogenase associated protein
  SO4506 (Spea_4140): Predicted iron-sulfur cluster-binding protein
  SO4507 (Spea_4139): Predicted formate dehydrogenase-specific chaperone
  fdhX (Spea_4138): Formate dehydrogenase subunit or accessory protein
  fdhA1 (Spea_4137): Formate dehydrogenase, major subunit (EC 1.2.1.2)
  fdhB1 (Spea_4136): Formate dehydrogenase, iron-sulfur subunit (EC 1.2.1.2)
  fdhC1 (Spea_4135): Formate dehydrogenase, gamma subunit
Operon frdC2-frdC1-frdA-frdB
  Site: GTGATCTTGATCTA at -134 (score 4.4)
  frdC2 (Spea_0392): Fumarate reductase, cytochrome b subunit
  frdC1 (Spea_0393): Fumarate reductase, cytochrome b subunit
  frdA (Spea_0394): Fumarate reductase, flavoprotein subunit
  frdB (Spea_0395): Fumarate reductase, iron-sulfur protein (EC 1.3.99.1)
Operon fdhX2-fdhA2-fdhB2-fdhC2
  Site: CGGATTTAGATCAA at -199 (score 3.9)
  fdhX2 (Spea_4130): Formate dehydrogenase, subunit or accessory protein
  fdhA2 (Spea_4129): Formate dehydrogenase, major subunit (EC 1.2.1.2)
  fdhB2 (Spea_4128): Formate dehydrogenase, iron-sulfur subunit (EC 1.2.1.2)
  fdhC2 (Spea_4127): Formate dehydrogenase, gamma subunit (EC 1.2.1.2)
Operon napE2-napD2-napA2-napB2-napC2
  Site: ATGATCTGGATCAA at -191 (score 5.4)
  napE2 (Spea_2429): Periplasmic nitrate reductase component NapE
  napD2 (Spea_2428): Periplasmic nitrate reductase component NapD
  napA2 (Spea_2427): Periplasmic nitrate reductase precursor (EC 1.7.99.4)
  napB2 (Spea_2426): Nitrate reductase cytochrome c550-type subunit
  napC2 (Spea_2425): Cytochrome c-type protein NapC
Operon nrfA
  Site: TTGATCTACCGCAA at -128 (score 4.6)
  nrfA (Spea_0831): Nitrite reductase, cytochrome c(552) (EC 1.7.2.2)
Operon narQ-narP
  Site: TTGCGGTAGATCAA at -128 (score 4.6)
  narQ (Spea_0830): Nitrate/nitrite sensor protein NarQ (EC 2.7.3.-)
  narP (Spea_0829): Nitrate/nitrite response regulator protein NarP, LuxR family
Operon uspE
  Site: TTGATCTAAAACAA at -74 (score 4.6)
  uspE (Spea_2223): Universal stress protein E
Operon bfr2-bfr1
  Site: TTGATATAGATCAA at -33 (score 5.2)
  bfr2 (Spea_3095): Bacterioferritin
  bfr1 (Spea_3094): Bacterioferritin
Operon gltP
  Site: GTGATGTAGATCAT at -108 (score 4.9)
  gltP (Spea_0775): Sodium/glutamate symport protein
Operon ompW
  Sites: GTGATCTAGATCCT at -155 (score 4.3); TTGATTTAGATCAA at -104 (score 5.3)
  ompW (Spea_2787): Outer membrane protein W precursor
Operon cydD-cydC
  Site: TTGATCTAGCTCAA at -181 (score 5.3)
  cydD (Spea_3494): Transport ATP-binding protein CydD
  cydC (Spea_3493): Transport ATP-binding protein CydC
Operon pykA
  Site: TTGAGTTAGATCAT at -95 (score 4.7)
  pykA (Spea_2337): Pyruvate kinase (EC 2.7.1.40)
Operon nrfX-nrfB-nrfC-nrfD
  Site: TTGATTTATATCAA at -93 (score 4.7)
  nrfX (Spea_3968): Nitrite reductase, predicted component
  nrfB (Spea_3967): Nitrite reductase, subunit B
  nrfC (Spea_3966): Nitrite reductase, 4Fe-4S ferredoxin subunit
  nrfD (Spea_3965): Nitrite reductase, cytochrome c subunit
Operon lldP-dld
  Site: ATGATCCAGATCAT at -190 (score 4.9)
  lldP (Spea_2994): L-lactate permease
  dld (Spea_2995): Predicted lactate dehydrogenase, Fe-S protein, FAD/FMN-containing
Operon coxB-coxA-coxZ-coxC
  Sites: GTGATCTTGATCAA at -349 (score 4.9); TAGATCCTGATCAA at -246 (score 4.2)
  coxB (Spea_3999): Cytochrome c oxidase, polypeptide II (EC 1.9.3.1)
  coxA (Spea_4000): Cytochrome c oxidase, polypeptide I (EC 1.9.3.1)
  coxZ (Spea_4001): Cytochrome c oxidase biogenesis protein, predicted copper delivery
  coxC (Spea_4002): Cytochrome c oxidase, polypeptide III (EC 1.9.3.1)
Operon napD-napA-napG-napH-napB
  Sites: TTAATATAGCGCAA at -240 (score 3.8); GTGAACTAGATCAA at -169 (score 4.9); TTGATCTCGGTCTA at -145 (score 4.1)
  napD (Spea_0624): Periplasmic nitrate reductase component NapD
  napA (Spea_0623): Periplasmic nitrate reductase precursor (EC 1.7.99.4)
  napG (Spea_0622): Periplasmic nitrate reductase, ferredoxin-type protein NapG
  napH (Spea_0621): Polyferredoxin NapH (periplasmic nitrate reductase)
  napB (Spea_0620): Nitrate reductase cytochrome c550-type subunit
Operon fdhD-SO4502
  Site: TTGAACTAGATCAA at -179 (score 5.2)
  fdhD (Spea_4143): Formate dehydrogenase chain D (EC 1.2.1.2)
  SO4502 (Spea_4144): Conserved hupothetical protein
Operon nifS
  Site: GTGATCTTGATCAT at -113 (score 4.7)
  nifS (Spea_0544): Cysteine desulfurase (EC 2.8.1.7)
Operon acnB
  Site: ATAATTTAGATCAA at -264 (score 4.3)
  acnB (Spea_0425): Aconitate hydratase 2 (EC 4.2.1.3) / 2-methylisocitrate dehydratase (EC 4.2.1.99)
Operon hyaA-hyaB-hyaC-hyaD-hyaE-hyaF
  Sites: ATGATCTAGCTCAA at -147 (score 5.2); TTGACTCATATCAA at -86 (score 3.8)
  hyaA (Spea_2033): Ni/Fe-hydrogenase, small chain precursor (EC 1.12.5.1)
  hyaB (Spea_2032): Ni/Fe-hydrogenase, large chain (EC 1.12.5.1)
  hyaC (Spea_2031): Ni/Fe hydrogenase, cytochrome b subunit (EC 1.12.5.1)
  hyaD (Spea_2030): Ni/Fe hydrogenase, maturation protease (EC 1.12.5.1)
  hyaE (Spea_2029): Ni/Fe hydrogenase, predicted component (EC 1.12.5.1)
  hyaF (Spea_2028): Ni/Fe hydrogenase, metallocenter assembly protein (EC 1.12.5.1)
Operon Spea_3602-Spea_3601-Shal_3689
  Site: ATGAACTAGCGCAA at -80 (score 4.4)
  Spea_3602: Predicted sensor histidine kinase, two-component system
  Spea_3601: Predicted response regulator, two-component system
  Shal_3689 (Spea_3600): Doubled CXXCH motif protein
Operon Sama_1615
  Site: TTGATGTTAATCAA at -157 (score 4.7)
  Sama_1615 (Spea_2437): Predicted exported protein
Operon aceB
  Site: TTGTTGTAAATCAA at -161 (score 4.3)
  aceB (Spea_1290): Malate synthase (EC 2.3.3.9)
Operon sucA-sucB-sucC-sucD
  Site: TTGATATAGCTCTA at -186 (score 4.4)
  sucA (Spea_1788): 2-oxoglutarate dehydrogenase E1 component (EC 1.2.4.2)
  sucB (Spea_1789): 2-oxoglutarate dehydrogenase, E2 component (EC 1.2.4.2)
  sucC (Spea_1790): Succinyl-CoA ligase, ADP-forming, beta chain (EC 6.2.1.5)
  sucD (Spea_1791): Succinyl-CoA ligase, alpha chain (EC 6.2.1.5)
Operon nrdD-nrdG
  Site: ATGATCTGGATCAA at -123 (score 5.4)
  nrdD (Spea_2619): Ribonucleotide reductase of class III (anaerobic), large subunit (EC 1.17.4.2)
  nrdG (Spea_2618): Ribonucleotide reductase of class III (anaerobic), activating protein (EC 1.97.1.4)
Operon feoA-feoB
  Site: TTGATCTAGGTAAA at -92 (score 4.3)
  feoA (Spea_2691): Ferrous iron transport protein A
  feoB (Spea_2690): Ferrous iron transport protein B
Operon SO0579
  Site: TTGATATGCATCAA at -123 (score 4.8)
  SO0579 (Spea_0586): Predicted serine/threonine protein kinase
Operon Shew_2655
  Site: TTGTTTTAGATCAA at -79 (score 4.5)
  Shew_2655 (Spea_3233): Conserved hypothetical protein
